Generalized seizures
Organism: Homo sapiens
Source: DisGeNet, disease

Members (99):
- ABAT, ABCC2, ACAT1, ACHE, ADORA2A, ADRA1B, AGT, ALAD, ALPL, APEX1, APOE, ATP7A, BCHE, BDNF, CAT, CCK, CDKL5, CHAT, CHRM1, CHRNA3, CHRNA4, CHRNA5, CHRNA7, CHRNB4, CLU, CNNM2, CNR1, CRH, CYP11A1, DRD1, DRD2, DRD3, FAAH, FGF2, FOS, FOXG1, GABRA5, GAD2, GAMT, GHRL, GNB3, GRIK1, HCN1, HTR1A, HTR1B, IDH2, IFNB1, IL1B, IL6, IMPA1
- INS, KCNA2, KCNJ11, KCNQ2, LEP, LETM1, MECP2, MIB1, MPDZ, MT3, NGF, NGFR, NOS1, NOS2, NPY, NRP2, OPRK1, OPRM1, OXT, PAM, PDYN, PIGM, PLPPR1, PNKP, POLG, POMC, PRKCD, PTGS2, PVALB, RBFOX1, REST, SIGMAR1, SLC12A5, SLC17A7, SLC1A1, SLC2A1, SLC30A1, SLC6A1, SLC6A2, SLC8A1, SLC8A3, SOD2, SST, SSTR2, SYN2, TCF4, TRH, TSC1, TSC2